Pathway figure: Domain organization of DARPP-32
Paper: Beyond the Dopamine Receptor: Regulation and Roles of Serine/Threonine Protein Phosphatases. Sven Ivar Walaas, et al. Front Neuroanat. 2011;5:50. PMC3162284, F2
Automatic matches of the figure's words to Homo sapiens gene names (unchecked): PPP1R1B, PRKAR1A, PRKAR1B, PRKAR2A, PRKAR2B, PRKACA, PRKACB, PRKACG, CSNK2A1, CSNK2A2, CSNK2B, CDK5, CSNK1A1, KRT1, CSNK1A1L, NES, PPA1, NPY4R, NPY4R2, PTPA, TPK1

Caption: Domain organization of DARPP-32. DARPP-32 is phosphorylated at Thr34 by PKA (and PKG, not shown), at Thr75 by Cdk5, at Ser97 by CK2, and at Ser130 by CK1. Thr34 is preferentially dephosphorylated by PP2B (calcineurin); Thr75 is preferentially dephosphorylated by PP2A; Ser97 is also preferentially dephosphorylated by PP2A (not shown); Ser130 is dephosphorylated by PP2C. Phosphorylation of Thr34 converts DARPP-32 into a potent inhibitor of PP1. A PP1 docking motif and phosphorylation of Thr34 are required for binding and inhibition of PP1. Phosphorylation of Thr75 converts DARPP-32 into an inhibitor of PKA, reducing its ability to phosphorylate DARPP-32 and other substrates. Phosphorylation of Ser130 increases phosphorylation of Thr34 through inhibition of PP2B and potentiates dopaminergic signaling via the cAMP/PKA/DARPP-32/PP-1 pathway. In contrast, phosphorylation of Thr75 acts to inhibit dopaminergic signaling via this pathway. Phosphorylation of Ser97 in conjunction with a nuclear export signal (NES) act to export DARPP-32 from the nucleus and maintain the cytoplasmic localization of the protein observed under basal conditions.
